2,3-dihydro-2,3-dihydroxybenzoate:NAD+ oxidoreductase
KEGG reaction R01505

[Equation]
(2S,3S)-2,3-Dihydro-2,3-dihydroxybenzoate + NAD+ <=> 2,3-Dihydroxybenzoate + NADH + H+

[Compounds]
* NAD+ (C00003, C21H28N7O14P2)
* NADH (C00004, C21H29N7O14P2)
* H+ (C00080, H)
* 2,3-Dihydroxybenzoate (C00196, C7H6O4)
* (2S,3S)-2,3-Dihydro-2,3-dihydroxybenzoate (C04171, C7H8O4)

[Substrate-product pairs]
* NAD+ / NADH (RC00001)
* 2,3-Dihydroxybenzoate / (2S,3S)-2,3-Dihydro-2,3-dihydroxybenzoate (RC00534)

[Pathways]
* Biosynthesis of siderophore group nonribosomal peptides (map01053)
* Biosynthesis of secondary metabolites (map01110)

[Enzymes]
* 2,3-dihydro-2,3-dihydroxybenzoate dehydrogenase (EC 1.3.1.28)

[Orthologs]
* 2,3-dihydro-2,3-dihydroxybenzoate dehydrogenase (entA, K00216): E. coli entA

[Cross-references]
* RHEA: 23827
